Curated chemical-gene interactions, Comparative Toxicogenomics Database
Organism: Mus musculus

Interactions in context:
- [NR1I2 protein affects the susceptibility to Pregnenolone Carbonitrile] which affects the abundance of the compound (PMID 38971454)

Compound: 3-phenyllactic acid (MeSH C017648)
